SynGO synapse annotation of Fgfr1
GO-CAM causal activity model. Organism: Mus musculus.
Rationale: Figure 2b: immunofluorescence confocal imaging of overexpressed HA-tagged optoFGFR1 (photoactivatable version of FGFR1) in mouse hippocampal neurons showed localization to dendritic shafts and dendritic spines. Figure 2c: comparing between hippocampal cultures from wildtype and neuroligin-1 (NLGN1) mice, optogenetic stimulation of optoFGFR1 increases dendritic spine density in a Nlgn1-dependent manner. Figure 3, 4: Light activation of optoFGFR1 in CA1 neurons selectively increases AMPA receptor-mediated EPSCs in a Nlgn1-dependent manner. The light-induced increase in AMPA receptor-mediated EPSCs is specific to Y782 phosphorylation in Nlgn1. authors conclude: "Combined with computer simulations, our data support a model by which Nlgn1 tyrosine phosphorylation promotes the assembly of an excitatory post-synaptic scaffold that captures surface AMPA receptors. This optogenetic strategy highlights the impact of Nlgn1 intracellular signaling in synaptic differentiation and potentiation, while enabling an acute control of these mechanisms.". Experimental description: M&M: "Organotypic hippocampal slice cultures were prepared as described (Stoppini et al., 1991) from either wild type or Nlgn1 knock-out mice (C57Bl/6J strain) obtained from N. Brose (MPI Goettingen)." "Transfected construct Mus musculus optoFgfr1-HA Grusch et al., 2014 (PMID:24986882) (RRID:Addgene_58745)"
Gene products: Fgfr1

Annotated activities:
1. activity of Fgfr1 [cell-based assay, confocal microscopy, over expression analysis: PMID 32324534]
   occurs in: postsynapse (part of glutamatergic synapse (part of hippocampal formation)) [PMID 32324534]